Organism: Pyricularia oryzae (strain 70-15 / ATCC MYA-4617 / FGSC 8958) (Rice blast fungus) (Magnaporthe oryzae)

Member: Endo-1,4-beta-xylanase 1, gene XYL1, UniProt P0CT49, EC 3.2.1.8
  Endohydrolysis of (1->4)-beta-D-xylosidic linkages in xylans.
  Location: Secreted
  Function: Endo-1,4-beta-xylanase involved in the hydrolysis of xylan, a major structural heterogeneous polysaccharide found in plant biomass representing the second most abundant polysaccharide in the biosphere, after cellulose. Accounts for approximately 70 percent of the endoxylanase activity in the culture filtrate (By similarity).
Member: Endo-1,4-beta-xylanase 2, gene XYL2, UniProt G4MTF8, EC 3.2.1.8
  Endohydrolysis of (1->4)-beta-D-xylosidic linkages in xylans.
  Location: Secreted
  Function: Endo-1,4-beta-xylanase involved in the hydrolysis of xylan, a major structural heterogeneous polysaccharide found in plant biomass representing the second most abundant polysaccharide in the biosphere, after cellulose. Accounts for approximately 70 percent of the endoxylanase activity in the culture filtrate (By similarity).
Member: Endo-1,4-beta-xylanase 3, gene XYL3, UniProt G4MWS3, EC 3.2.1.8
  Endohydrolysis of (1->4)-beta-D-xylosidic linkages in xylans.
  Location: Secreted
  Function: Endo-1,4-beta-xylanase involved in the hydrolysis of xylan, a major structural heterogeneous polysaccharide found in plant biomass representing the second most abundant polysaccharide in the biosphere, after cellulose.
Member: Endo-1,4-beta-xylanase 4, gene XYL4, UniProt G4NA54, EC 3.2.1.8
  Endohydrolysis of (1->4)-beta-D-xylosidic linkages in xylans.
  Location: Secreted
  Function: Endo-1,4-beta-xylanase involved in the hydrolysis of xylan, a major structural heterogeneous polysaccharide found in plant biomass representing the second most abundant polysaccharide in the biosphere, after cellulose.
Member: Endo-1,4-beta-xylanase 5, gene XYL5, UniProt G4MLU0, EC 3.2.1.8
  Endohydrolysis of (1->4)-beta-D-xylosidic linkages in xylans.
  Location: Cell membrane; Lipid-anchor, GPI-anchor. Secreted
Member: Endo-1,4-beta-xylanase 6, gene XYL6, UniProt G4MPQ7, EC 3.2.1.8
  Endohydrolysis of (1->4)-beta-D-xylosidic linkages in xylans.
  Location: Secreted

Pathway: xylan degradation (glycan degradation) in Pyricularia oryzae (strain 70-15 / ATCC MYA-4617 / FGSC 8958) (Rice blast fungus) (Magnaporthe oryzae).
